# Clathrin/coatomer adaptor, adaptin-like, N-terminal domain containing
Organism: Homo sapiens
Source: HGNC, mainclass

Members (14):
- AP1B1, AP1G1, AP1G2, AP2A1, AP2A2, AP2B1, AP3B1, AP3B2, AP3D1, AP4B1, AP4E1, COPB1, COPG1, COPG2